Organism: Homo sapiens

Ligands in cell-cell communication lists:
CDH1 (Cadherin-1): listed by CellPhoneDB v5, ICELLNET v2; Adhesion by Cadherin; adhesion-adhesion; Cell adhesion; PMID 12392763
COL10A1 (Collagen alpha-1(X) chain): listed by CellPhoneDB v5, ICELLNET v2; Adhesion by Collagen/Integrin; adhesion-adhesion; ECM interaction: COL; PMID 15147720, 26857815, 16988024, 21421911
COL11A1 (Collagen alpha-1(XI) chain): listed by CellPhoneDB v5, ICELLNET v2; Adhesion by Collagen/Integrin; adhesion-adhesion; ECM interaction: COL; PMID 15147720, 26857815, 16988024, 21421911
COL11A2 (Collagen alpha-2(XI) chain): listed by CellPhoneDB v5, ICELLNET v2; Adhesion by Collagen/Integrin; adhesion-adhesion; ECM interaction: COL; PMID 15147720, 26857815, 16988024, 21421911
COL12A1 (Collagen alpha-1(XII) chain): listed by CellPhoneDB v5, ICELLNET v2; Adhesion by Collagen/Integrin; adhesion-adhesion; ECM interaction: COL; PMID 15147720, 26857815, 16988024, 21421911
COL13A1 (Collagen alpha-1(XIII) chain): listed by CellPhoneDB v5, ICELLNET v2; Adhesion by Collagen/Integrin; adhesion-adhesion; ECM interaction: COL; PMID 15147720, 26857815, 16988024, 21421911
COL14A1 (Collagen alpha-1(XIV) chain): listed by CellPhoneDB v5, ICELLNET v2; Adhesion by Collagen/Integrin; adhesion-adhesion; ECM interaction: COL; PMID 15147720, 26857815, 16988024, 21421911
COL15A1 (Collagen alpha-1(XV) chain): listed by CellPhoneDB v5, ICELLNET v2; Adhesion by Collagen/Integrin; adhesion-adhesion; ECM interaction: COL; PMID 15147720, 26857815, 16988024, 21421911
COL16A1 (Collagen alpha-1(XVI) chain): listed by CellPhoneDB v5, ICELLNET v2; Adhesion by Collagen/Integrin; adhesion-adhesion; ECM interaction: COL; PMID 15147720, 26857815, 16988024, 21421911
COL17A1 (Collagen alpha-1(XVII) chain): listed by CellPhoneDB v5, ICELLNET v2; Adhesion by Collagen/Integrin; adhesion-adhesion; ECM interaction: COL; PMID 15147720, 26857815, 16988024, 21421911
COL18A1 (Collagen alpha-1(XVIII) chain): listed by CellPhoneDB v5, ICELLNET v2; Adhesion by Collagen/Integrin; adhesion-adhesion; ECM interaction: COL; PMID 15147720, 26857815, 16988024, 21421911
COL19A1 (Collagen alpha-1(XIX) chain): listed by CellPhoneDB v5, ICELLNET v2; Adhesion by Collagen/Integrin; adhesion-adhesion; ECM interaction: COL; PMID 15147720, 26857815, 16988024, 21421911
COL1A1 (Collagen alpha-1(I) chain): listed by CellPhoneDB v5, ICELLNET v2; Adhesion by Collagen/Integrin; adhesion-adhesion; ECM interaction: COL; PMID 15147720, 26857815, 16988024, 21421911
COL1A2 (Collagen alpha-2(I) chain): listed by CellPhoneDB v5, ICELLNET v2; Adhesion by Collagen/Integrin; adhesion-adhesion; ECM interaction: COL; PMID 15147720, 26857815, 16988024, 21421911
COL20A1 (Collagen alpha-1(XX) chain): listed by CellPhoneDB v5, ICELLNET v2; Adhesion by Collagen/Integrin; adhesion-adhesion; ECM interaction: COL; PMID 15147720, 26857815, 16988024, 21421911
COL21A1 (Collagen alpha-1(XXI) chain): listed by CellPhoneDB v5, ICELLNET v2; Adhesion by Collagen/Integrin; adhesion-adhesion; ECM interaction: COL; PMID 15147720, 26857815, 16988024, 21421911
COL22A1 (Collagen alpha-1(XXII) chain): listed by CellPhoneDB v5, ICELLNET v2; Adhesion by Collagen/Integrin; adhesion-adhesion; ECM interaction: COL; PMID 15147720, 26857815, 16988024, 21421911
COL24A1 (Collagen alpha-1(XXIV) chain): listed by CellPhoneDB v5, ICELLNET v2; Adhesion by Collagen/Integrin; adhesion-adhesion; ECM interaction: COL; PMID 15147720, 26857815, 16988024, 21421911
COL26A1 (Collagen alpha-1(XXVI) chain): listed by CellPhoneDB v5, ICELLNET v2; Adhesion by Collagen/Integrin; adhesion-adhesion; ECM interaction: COL; PMID 15147720, 26857815, 16988024, 21421911
COL27A1 (Collagen alpha-1(XXVII) chain): listed by CellPhoneDB v5, ICELLNET v2; Adhesion by Collagen/Integrin; adhesion-adhesion; ECM interaction: COL; PMID 15147720, 26857815, 16988024, 21421911
COL28A1 (Collagen alpha-1(XXVIII) chain): listed by CellPhoneDB v5, ICELLNET v2; Adhesion by Collagen/Integrin; adhesion-adhesion; ECM interaction: COL; PMID 15147720, 26857815, 16988024, 21421911
COL2A1 (Collagen alpha-1(II) chain): listed by CellPhoneDB v5, ICELLNET v2; Adhesion by Collagen/Integrin; adhesion-adhesion; ECM interaction: COL; PMID 15147720, 26857815, 16988024, 21421911
COL3A1 (Collagen alpha-1(III) chain): listed by CellPhoneDB v5, ICELLNET v2; Adhesion by Collagen/Integrin; adhesion-adhesion; ECM interaction: COL; PMID 15147720, 26857815, 16988024, 21421911
COL4A1 (Collagen alpha-1(IV) chain): listed by CellPhoneDB v5, ICELLNET v2; Adhesion by Collagen/Integrin; adhesion-adhesion; ECM interaction: COL; PMID 15147720, 26857815, 16988024, 21421911
COL4A2 (Collagen alpha-2(IV) chain): listed by CellPhoneDB v5, ICELLNET v2; Adhesion by Collagen/Integrin; adhesion-adhesion; ECM interaction: COL; PMID 15147720, 26857815, 16988024, 21421911
COL4A3 (Collagen alpha-3(IV) chain): listed by CellPhoneDB v5, ICELLNET v2; Adhesion by Collagen/Integrin; adhesion-adhesion; ECM interaction: COL; PMID 15147720, 26857815, 16988024, 21421911
COL4A4 (Collagen alpha-4(IV) chain): listed by CellPhoneDB v5, ICELLNET v2; Adhesion by Collagen/Integrin; adhesion-adhesion; ECM interaction: COL; PMID 15147720, 26857815, 16988024, 21421911
COL4A5 (Collagen alpha-5(IV) chain): listed by CellPhoneDB v5, ICELLNET v2; Adhesion by Collagen/Integrin; adhesion-adhesion; ECM interaction: COL; PMID 15147720, 26857815, 16988024, 21421911
COL4A6 (Collagen alpha-6(IV) chain): listed by CellPhoneDB v5, ICELLNET v2; Adhesion by Collagen/Integrin; adhesion-adhesion; ECM interaction: COL; PMID 15147720, 26857815, 16988024, 21421911
COL5A1 (Collagen alpha-1(V) chain): listed by CellPhoneDB v5, ICELLNET v2; Adhesion by Collagen/Integrin; adhesion-adhesion; ECM interaction: COL; PMID 15147720, 26857815, 16988024, 21421911
COL5A2 (Collagen alpha-2(V) chain): listed by CellPhoneDB v5, ICELLNET v2; Adhesion by Collagen/Integrin; adhesion-adhesion; ECM interaction: COL; PMID 15147720, 26857815, 16988024, 21421911
COL5A3 (Collagen alpha-3(V) chain): listed by CellPhoneDB v5, ICELLNET v2; Adhesion by Collagen/Integrin; adhesion-adhesion; ECM interaction: COL; PMID 15147720, 26857815, 16988024, 21421911
COL6A1 (Collagen alpha-1(VI) chain): listed by CellPhoneDB v5, ICELLNET v2; Adhesion by Collagen/Integrin; adhesion-adhesion; ECM interaction: COL; PMID 15147720, 26857815, 16988024, 21421911
COL6A2 (Collagen alpha-2(VI) chain): listed by CellPhoneDB v5, ICELLNET v2; Adhesion by Collagen/Integrin; adhesion-adhesion; ECM interaction: COL; PMID 15147720, 26857815, 16988024, 21421911
COL6A3 (Collagen alpha-3(VI) chain): listed by CellPhoneDB v5, ICELLNET v2; Adhesion by Collagen/Integrin; adhesion-adhesion; ECM interaction: COL; PMID 15147720, 26857815, 16988024, 21421911
COL6A5 (Collagen alpha-5(VI) chain): listed by CellPhoneDB v5, ICELLNET v2; Adhesion by Collagen/Integrin; adhesion-adhesion; ECM interaction: COL; PMID 15147720, 26857815, 16988024, 21421911
COL6A6 (Collagen alpha-6(VI) chain): listed by CellPhoneDB v5, ICELLNET v2; Adhesion by Collagen/Integrin; adhesion-adhesion; ECM interaction: COL; PMID 15147720, 26857815, 16988024, 21421911
COL7A1 (Collagen alpha-1(VII) chain): listed by CellPhoneDB v5, ICELLNET v2; Adhesion by Collagen/Integrin; adhesion-adhesion; ECM interaction: COL; PMID 15147720, 26857815, 16988024, 21421911
COL8A1 (Collagen alpha-1(VIII) chain): listed by CellPhoneDB v5, ICELLNET v2; Adhesion by Collagen/Integrin; adhesion-adhesion; ECM interaction: COL; PMID 15147720, 26857815, 16988024, 21421911
COL8A2 (Collagen alpha-2(VIII) chain): listed by CellPhoneDB v5, ICELLNET v2; Adhesion by Collagen/Integrin; adhesion-adhesion; ECM interaction: COL; PMID 15147720, 26857815, 16988024, 21421911
COL9A1 (Collagen alpha-1(IX) chain): listed by CellPhoneDB v5, ICELLNET v2; Adhesion by Collagen/Integrin; adhesion-adhesion; ECM interaction: COL; PMID 15147720, 26857815, 16988024, 21421911
COL9A2 (Collagen alpha-2(IX) chain): listed by CellPhoneDB v5, ICELLNET v2; Adhesion by Collagen/Integrin; adhesion-adhesion; ECM interaction: COL; PMID 15147720, 26857815, 16988024, 21421911
COL9A3 (Collagen alpha-3(IX) chain): listed by CellPhoneDB v5, ICELLNET v2; Adhesion by Collagen/Integrin; adhesion-adhesion; ECM interaction: COL; PMID 15147720, 26857815, 16988024, 21421911
FN1 (Fibronectin): listed by CellPhoneDB v5; Adhesion by Fibronectin; adhesion-adhesion
HSPG2 (Basement membrane-specific heparan sulfate proteoglycan core protein): listed by ICELLNET v2; ECM interaction; PMID 15240572
LAMC1 (Laminin subunit gamma-1): listed by CellPhoneDB v5; Adhesion by Laminin; ligand-receptor

Receptor: ITGB1+ITGA2